Reaction: CTP + 1,2-dioctadec-9-12-15-trienoyl-sn-glycerol 3-phosphate = diphosphate + CDP-1,2-dioctadec-9-12-15-trienoylglycerol
Not balanced or not checked.
Compounds:
- CTP (MNXM1103718; chebi:37563), C9H12N3O14P3, charge -4, SMILES NC1=NC(=O)N([C@@H]2O[C@H](COP(=O)([O-])OP(=O)([O-])OP(=O)([O-])[O-])[C@@H](O)[C@H]2O)C=C1
- 1,2-dioctadec-9-12-15-trienoyl-sn-glycerol 3-phosphate (MNXM147353; biggM:pa183_9_12_15)
- diphosphate (MNXM11; chebi:33019), HO7P2, charge -3, SMILES [H]OP(=O)([O-])OP(=O)([O-])[O-]
- CDP-1,2-dioctadec-9-12-15-trienoylglycerol (MNXM148136; biggM:cdpdodec91215eg)

The same reaction in each source database:
- BiGG: Diphosphate + CDP-1,2-dioctadec-9-12-15-trienoylglycerol = CTP C9H12N3O14P3 + H+ + 1,2-dioctadec-9-12-15-trienoyl-sn-glycerol 3-phosphate

Names: CDP-diacylglycerol synthetase (n-C18 3)

Source identifiers: BiGG DASYN183_9_12_15
MetaNetX MNXR97165
